MNXR178006: sulfite reductase (ferredoxin)

Reaction: hydrogen sulfide + 6 Oxidized-ferredoxins + 3 H2O = 7 H(+) + 6 Reduced-ferredoxins + sulfite
Mass and charge balanced.
EC numbers: 1.8.7.1 (assimilatory sulfite reductase (ferredoxin))

The same reaction in each source database:
- ModelSEED rxn27266 (sulfite reductase (ferredoxin); SULFITE-REDUCTASE-FERREDOXIN-RXN.c; ferredoxin-sulfite reductase; hydrogen-sulfide:ferredoxin oxidoreductase): 3 H2O + H2S + 6 Oxidized-ferredoxins = 6 H+ + Sulfite + 6 Reduced-ferredoxins
- ModelSEED rxn29004 (SULFITE-REDUCTASE-FERREDOXIN-RXN.d; ferredoxin-sulfite reductase; hydrogen-sulfide:ferredoxin oxidoreductase; sulfite reductase (ferredoxin)): 3 H2O + H2S + 6 Oxidized-ferredoxins = 6 H+ + Sulfite + 6 Reduced-ferredoxins
